Reaction: 1-Phosphatidyl-1D-myo-inositol 4-phosphate (homo sapiens, C16:0, C18:2) + ADP = Phosphatidylinositol (homo sapiens, C16:0, C18:2) + ATP
Not balanced or not checked.
Compounds:
- 1-Phosphatidyl-1D-myo-inositol 4-phosphate (homo sapiens, C16:0, C18:2) (MNXM146435; biggM:pail4p_hs_16_0_18_2)
- ADP (MNXM40333; chebi:456216), C10H12N5O10P2, charge -3, SMILES NC1=NC=NC2=C1N=CN2[C@@H]1O[C@H](COP(=O)([O-])OP(=O)([O-])[O-])[C@@H](O)[C@H]1O
- Phosphatidylinositol (homo sapiens, C16:0, C18:2) (MNXM147261; biggM:pail_hs_16_0_18_2)
- ATP (MNXM3; chebi:30616), C10H12N5O13P3, charge -4, SMILES NC1=NC=NC2=C1N=CN2[C@@H]1O[C@H](COP(=O)([O-])OP(=O)([O-])OP(=O)([O-])[O-])[C@@H](O)[C@H]1O

The same reaction in each source database:
- BiGG: ADP C10H12N5O10P2 + H+ + 1-Phosphatidyl-1D-myo-inositol 4-phosphate (homo sapiens, C16:0, C18:2) = ATP C10H12N5O13P3 + Phosphatidylinositol (homo sapiens, C16:0, C18:2)

Names: Phosphatidylinositol 4-kinase (C16:0,C18:2)

Source identifiers: BiGG PIK4_16_0_18_2
MetaNetX MNXR102829
